Pathway: L-threonine degradation via oxydo-reductase pathway
Organism: Salmonella schwarzengrund (strain CVM19633)

Class: Amino-acid degradation

Sub-pathway: glycine from L-threonine
Step 1 of 2: L-threonine 3-dehydrogenase, gene tdh (SeSA_A3907), UniProt B4TZV9, EC 1.1.1.103
  L-threonine + NAD(+) = (2S)-2-amino-3-oxobutanoate + NADH + H(+) [RHEA:13161]
  Cofactors: Zn(2+)
  Location: Cytoplasm
  Evidence for the pathway: by sequence model
